Reaction: (2S)-2-methylbutanoyl-CoA (MNXM1364163) + Enzyme N6-(dihydrolipoyl)lysine (MNXM731220) = CoA (MNXM727276) + [Dihydrolipoyllysine-residue (2-methylpropanoyl)transferase] S-(2-methylbutanoyl)dihydrolipoyllysine (MNXM738205)
Not balanced or not checked.
Compounds:
- (2S)-2-methylbutanoyl-CoA (MNXM1364163; chebi:88166), C26H40N7O17P3S, charge -4, SMILES CC[C@H](C)C(=O)SCCNC(=O)CCNC(=O)[C@H](O)C(C)(C)COP(=O)([O-])OP(=O)([O-])OC[C@H]1O[C@@H](N2C=NC3=C2N=CN=C3N)[C@H](O)[C@@H]1OP(=O)([O-])[O-]
- Enzyme N6-(dihydrolipoyl)lysine (MNXM731220; seedM:cpd19172), C8H16NOS2*, charge 0, SMILES [*]NC(=O)CCCCC(S)CCS
- CoA (MNXM727276; chebi:57287), C21H32N7O16P3S, charge -4, SMILES CC(C)(COP(=O)([O-])OP(=O)([O-])OC[C@H]1O[C@@H](N2C=NC3=C2N=CN=C3N)[C@H](O)[C@@H]1OP(=O)([O-])[O-])[C@@H](O)C(=O)NCCC(=O)NCCS
- [Dihydrolipoyllysine-residue (2-methylpropanoyl)transferase] S-(2-methylbutanoyl)dihydrolipoyllysine (MNXM738205; chebi:80224), C13H24NO2S2*, charge 0, SMILES [*]NC(=O)CCCCC(S)CCSC(=O)[C@@H](C)CC

The same reaction in each source database:
- ModelSEED: Enzyme N6-(dihydrolipoyl)lysine + (S)-2-Methylbutanoyl-CoA = CoA + S-(2-Methylbutanoyl)-dihydrolipoamide-E

Names: (S)-2-methylbutanoyl-CoA:enzyme N6-(dihydrolipoyl)lysine S-(2-methylbutanoyl)transferase

Source identifiers: ModelSEED rxn39383
MetaNetX MNXR182926
